A drug group

## Class
  Antiviral
  DG01937  Anti-cytomegalovirus agent

This drug group is Valganciclovir.
KEGG drug group DG00649

## Members
  D02495  Valganciclovir (INN)
  D03256  Valganciclovir hydrochloride (JAN/USP)  <JP/US>

## Comment
  ATC code: J05AB14
